One subsystem of iND750, a genome-scale metabolic model of Saccharomyces cerevisiae S288C: 2 reactions and 4 genes.

- 1 3 beta D Glucan + H2O => D-Glucose in the cytosol. Endo 1 3 beta glucan glucohydrase, encoded by BGL2.
- 1 3 beta D Glucan + H2O => D-Glucose in the extracellular space. Exo 1 3 beta glucan glucohydrase, encoded by SPR1 or EXG2 or EXG1.

Subsystem: Starch and Sucrose Metabolism